A human signalling or metabolic network element (an asterisk marks a variant)

Definition:
LOR+SPRR,TCHH -- TGM3 -> (LOR+SPRR,TCHH) -- TGM1 -> (IVL+LOR+SPRR,TCHH)

Steps:
1. LOR+SPRR,TCHH (LORICRIN+SPRR1A, SPRR2A, SPRR3, TCHH) is converted or moved to (LOR+SPRR,TCHH) (LORICRIN+SPRR1A, SPRR2A, SPRR3, TCHH) by TGM3.
2. (LOR+SPRR,TCHH) is converted or moved to (IVL+LOR+SPRR,TCHH) (IVL+LORICRIN+SPRR1A, SPRR2A, SPRR3, TCHH) by TGM1.

Genes:
* LORICRIN; loricrin cornified envelope precursor protein (GeneID 4014)
* SPRR1A; small proline rich protein 1A (GeneID 6698)
* SPRR2A; small proline rich protein 2A (GeneID 6700)
* SPRR3; small proline rich protein 3 (GeneID 6707)
* TCHH; trichohyalin (GeneID 7062)
* TGM3; transglutaminase 3 (GeneID 7053)
* TGM1; transglutaminase 1 (GeneID 7051)
* IVL; involucrin (GeneID 3713)

This network is Loricrin oligomerization with small proline-rich proteins and further stabilization.
KEGG network element N01924, Homo sapiens
Type: Reference

Network maps:
* Cornified envelope formation (nt06545)

Pathways:
* Cornified envelope formation (hsa04382)

Diseases:
* Vohwinkel syndrome (H00714)
* Uncombable hair syndrome (H01796)

References:
* Ishitsuka Y and Roop DR. Loricrin: Past, Present, and Future. Int J Mol Sci 21:ijms21072271 (2020) doi:10.3390/ijms21072271
* Ahvazi B et al. Three-dimensional structure of the human transglutaminase 3 enzyme: binding of calcium ions changes structure for activation. EMBO J 21:2055-67 (2002) doi:10.1093/emboj/21.9.2055
* Ebrahimi Samani S et al. Transglutaminase 1: Emerging Functions beyond Skin. Int J Mol Sci 25:ijms251910306 (2024) doi:10.3390/ijms251910306
* Piro MC et al. Transglutaminase 3 Reduces the Severity of Psoriasis in Imiquimod-Treated Mouse Skin. Int J Mol Sci 21:ijms21051566 (2020) doi:10.3390/ijms21051566
